Disease: Ventricular arrhythmias due to cardiac ryanodine receptor calcium release deficiency syndrome
KEGG disease H02848
Category: Cardiovascular disease

Ventricular arrhythmias due to cardiac ryanodine receptor calcium release deficiency syndrome (VACRDS) is a previously unknown disease entity characterized by sudden cardiac death with normal exercise stress testing (EST). It has been reported that VACRDS is caused by loss of function mutations in RYR2 that encodes the cardiac ryanodine receptor. RYR2 governs the release of calcium from the sarcoplasmic reticulum (SR), which is essential for excitation-contraction coupling in the heart.

Genes:
  RYR2 (ryanodine receptor 2)

Classification:
  Human diseases in ICD-11 classification > 11 Diseases of the circulatory system > Cardiac arrhythmia > Ventricular rhythm disturbance > BC7Y  Other specified ventricular rhythm disturbance

Cross-references:
  ICD-11: BC7Y
  OMIM: 115000

References:
  Sun B et al. Cardiac ryanodine receptor calcium release deficiency syndrome. Sci Transl Med 13:eaba7287 (2021) doi:10.1126/scitranslmed.aba7287
